RHEA:78827: 4-coumarate hydratase/lyase

Enzyme classification: EC 4.1.2.66, 4-coumarate hydratase/lyase
Equation: (E)-4-coumarate + H2O = 4-hydroxybenzaldehyde + acetate
Left side:
- (E)-4-coumarate [trans-4-coumarate]: CHEBI:12876; formula C9H7O3, charge -1; SMILES O=C([O-])/C=C/c1ccc(O)cc1
- H2O [water]: CHEBI:15377; formula H2O, charge 0; SMILES O
Right side:
- 4-hydroxybenzaldehyde: CHEBI:17597; formula C7H6O2, charge 0; SMILES O=Cc1ccc(O)cc1
- acetate: CHEBI:30089; formula C2H3O2, charge -1; SMILES CC(=O)[O-]
Reaction SMILES (left to right): O=C([O-])/C=C/C1=CC=C(O)C=C1.[H]O[H]>>[H]C(=O)C1=CC=C(O)C=C1.CC(=O)[O-]
Status: approved, chemically balanced.
Cross-references: MetaCyc RXN-8871
Comment: Multi-step reaction: RHEA:79451 and RHEA:79455

Enzymes curated in Swiss-Prot (1 proteins, 1 organisms):
- Vanilla planifolia (Vanilla): 4HBS, 4-hydroxybenzaldehyde synthase, chloroplastic (P0DO76; physiological direction left-to-right; experimental; PMID:12423881)

Literature: PMID:12423881, PMID:17658659
